Reaction: H(+) (MNXM1) + 4-methylumbelliferone (MNXM3866) + sulfate (MNXM58) = 4-methylumbelliferone sulfate (MNXM37645) + H2O (WATER)
Mass and charge balanced.
Compounds:
- H(+) (MNXM1; mnx:PROTON), H, charge 1, SMILES [H+]
- 4-methylumbelliferone (MNXM3866; chebi:17224), C10H8O3, charge 0, SMILES CC1=CC(=O)OC2=C1C=CC(O)=C2
- sulfate (MNXM58; chebi:16189), O4S, charge -2, SMILES O=S(=O)([O-])[O-]
- 4-methylumbelliferone sulfate (MNXM37645; chebi:144581), C10H7O6S, charge -1, SMILES CC1=CC(=O)OC2=CC(OS(=O)(=O)[O-])=CC=C12
- H2O (WATER; mnx:WATER), H2O, charge 0, SMILES [H]O[H]

The same reaction in each source database:
- SABIO-RK: H2O + 4-Methylumbelliferone sulfate = Sulfate + 4-Methylumbelliferone

Names: arylsulfatase (type I)
EC numbers: 3.1.6.1 (arylsulfatase (type I))
Source identifiers: SABIO-RK 12239
MetaNetX MNXR131181
